Flavonoid Accumulation Varies in Medicago truncatula in Response to Mercury Stress
Flavonoid Accumulation Varies in Medicago truncatula in Response to Mercury Stress. Gerardo Alvarez-Rivera, et al. Front Plant Sci. 2022;13:933209. PMC9301243, F9

Schematic diagram of the flavonoid biosynthesis pathway integrating the metabolomics results of differentially accumulated flavonoids upon Hg stress in Medicago truncatula leaf and root samples. Differentially expressed flavonoids are displayed in a color code based on the Log2FC value; downregulated flavonoids (Log2FC < 1.33) are indicated in green and upregulated components (Log2FC > 1.33) are shown in red. CHI, chalcone isomerase; IFS, isoflavone synthase; F3H, flavanone 3 β-hydroxylase; 2HID, 2-hydroxyisoflavanone dehydratase; DFR, dihydroflavonol-4-reducatse; FNSII, flavone synthase; ANS, anthocyanidin synthase; I2’H, isoflavone 2’-hydroxylase; IFR, isoflavone reductase; VR, vestitone reductase; and DMID, dihydroxy-40-methoxy-isoflavanol dehydratase.
